Spore Coat (SEED subsystem)

Functional roles, each with the reactions it catalyses.

Manganese superoxide dismutase (EC 1.15.1.1)
  2 H+ + 2 O2- => O2 + H2O2 (rxn00206)

Class: Dormancy and Sporulation